TRIM28 (Homo sapiens): relations recorded in Comparative Toxicogenomics Database
Pathway Commons computed the links between genes from records about chemicals. Many just mean that two genes share a chemical or a treatment in the cited papers.

TRIM28 controls expression of CDKN1A [PMID 17079232].
TRIM28 has its expression controlled by ATM [PMID 25977998]; CHEK2 [PMID 25977998].
TRIM28 has its state changed by AQP7 [PMID 11972053, 32406909]; AQP9 [PMID 11972053, 19341753, 32406909]; AS3MT [PMID 28537708, 32406909]; CTSL [PMID 23968587, 32406909]; CYP2A6 [PMID 23825647]; GSTO1 [PMID 16930657, 32406909]; OGA; PNP [PMID 12928150, 19248796, 32406909]; SLCO1B1 [PMID 16479312, 32406909].
TRIM28 is affected by (-)-epigallocatechin 3-gallate [PMID 31195006]; 1-chloro-2,4-dinitrobenzene; 17beta-hydroxy-17-methylestra-4,9,11-trien-3-one [PMID 17152098]; 2-amino-14,16-dimethyloctadecan-3-ol [PMID 32044396]; 4,4'-sulfonyldiphenol [PMID 34186270]; Cuprizon [PMID 34122009]; FR900359 [PMID 37730182]; KU-55933 [PMID 24933654, 25977998]; L-ascorbic acid [PMID 25977998, 28285367]; N(alpha)-methyl-L-tryptophan [PMID 31054353]; N-acetyl-L-cysteine [PMID 24933654]; Nicotine [PMID 23825647]; Resveratrol [PMID 24933654]; Selenium [PMID 19244175]; aflatoxin B1 [PMID 27153756]; all-trans-retinoic acid [PMID 33167477]; aristolochic acid A [PMID 33212167]; arsenite(3-) [PMID 32406909]; benzatropine [PMID 34122009]; bisphenol A [PMID 30816183, 33221593, 36232920, 37567409]; bleomycin A2 [PMID 24933654]; caffeine [PMID 31195006, 35688186]; camptothecin [PMID 25977998]; cannabidiol [PMID 34122009]; cisplatin [PMID 21858171].
TRIM28 is affected by clozapine [PMID 34122009]; coumarin [PMID 35688186]; diazinon [PMID 22964155]; dicrotophos [PMID 28302478]; doxorubicin [PMID 17079232]; enzyme inhibitor [PMID 23301498]; haloperidol [PMID 34122009]; hydrogen peroxide [PMID 24933654, 28285367, 31494107]; ivermectin [PMID 32959892]; lead(0) [PMID 28903495]; methyl methanesulfonate [PMID 17079232]; piroxicam [PMID 21858171]; potassium chromate [PMID 25977998]; quercetin [PMID 35688186]; ribonucleotide; thimerosal [PMID 27188386]; uranium atom [PMID 15672453]; valproic acid [PMID 21427059, 23179753, 27188386].
TRIM28 is in a complex with CDKN1A; G3BP1.